Pathway figure: Genetics of Alzheimer’s disease
Paper: Genetics of Alzheimer’s disease. Theresa König, et al. Wien Med Wochenschr. 2021;171(11-12):249-256. PMC8397623, F2

Caption: Simplified, schematic representation of the ApoE signaling pathway, which controls APP transcription and Aβ production by activating a MAP kinase cascade. ApoE increases the risk of AD by causing a gradual increase in APP abundance and Aβ secretion, with ApoE4 being more and ApoE2 less efficient than ApoE3, in parallel with its effects on AD risk. (Adapted from Huang et al., Cell, 2017 Stimulation of APP transcription and Aβ secretion by ApoE)
